MNXR200340: reaction in the MetaNetX namespace

Reaction: malonyl-CoA (MNXM1106093) + (E)-caffeoyl-CoA (MNXM1369521) + H(+) (MNXM1) = CO2 (MNXM13) + (4E)-5-(3,4-dihydroxyphenyl)-3-oxopent-4-enoyl-CoA (MNXM1560049) + CoA (MNXM727276)
Mass and charge balanced.

The same reaction in each source database:
- MetaCyc RXN-23868: malonyl-CoA + (E)-caffeoyl-CoA + H+ => (4E)-5-(3,4-dihydroxyphenyl)-3-oxopent-4-enoyl-CoA + CO2 + coenzyme A
